MNXR157092: Exchange of SerArgAla

Reaction: Seryl-Arginyl-Alanine (MNXM744877) [side 1] = Seryl-Arginyl-Alanine (MNXM744877) [side 2]
Mass and charge balanced. Transport between compartments.
Compounds:
- Seryl-Arginyl-Alanine (MNXM744877; biggM:serargala), C12H25N6O5, charge 1, SMILES C[C@@H](NC(=O)[C@H](CCCNC(N)=[NH2+])NC(=O)[C@H](N)CO)C(=O)O

The same reaction in each source database:
- BiGG EX_serargala_e (Exchange of SerArgAla): Seryl-Arginyl-Alanine [model boundary] = Seryl-Arginyl-Alanine [extracellular]
